KIF11 (Homo sapiens): relations recorded in Comparative Toxicogenomics Database
Gene-to-gene relations here were derived automatically, often by joining two papers through a shared chemical. They need not mean that one gene acts on the other.

KIF11 has its expression controlled by CYP3A4 [PMID 33884520]; FGF2 [PMID 37664457].
KIF11 has its state changed by AQP7 [PMID 11972053, 32406909]; AQP9 [PMID 11972053, 19341753, 32406909]; AS3MT [PMID 28537708, 32406909]; CTSL [PMID 23968587, 32406909]; GSTO1 [PMID 16930657, 32406909]; PNP [PMID 12928150, 19248796, 32406909]; SLCO1B1 [PMID 16479312, 32406909].
KIF11 is affected by 17beta-estradiol [PMID 16474171, 19167446, 20106945, 25210133, 26372666]; 2,2',4,4'-Tetrabromodiphenyl ether [PMID 31173147]; 2,3,7,8-tetrachlorodibenzodioxine [PMID 21632981, 32109520]; 2-palmitoylglycerol [PMID 37199045]; 5-aza-2'-deoxycytidine [PMID 23300844]; Copper [PMID 20971185]; Enterolactone [PMID 19167446]; FR900359 [PMID 37730182]; Lactic Acid [PMID 30851411]; N-Nitrosopyrrolidine [PMID 32234424]; N-methyl-4-phenylpyridinium [PMID 24810058]; Resveratrol [PMID 15767336, 18089832, 19167446]; acrylamide [PMID 32763439]; aflatoxin B1 [PMID 20106945]; aflatoxin M1 [PMID 30928695]; all-trans-retinoic acid [PMID 33167477]; aristolochic acid A [PMID 33212167]; arsenite(3-) [PMID 32406909]; azathioprine [PMID 22623647]; azoxystrobin [PMID 33512557]; benzo[a]pyrene [PMID 20064835, 21632981, 27901495, 32234424, 32417428]; benzo[a]pyrene diol epoxide I [PMID 19150397, 20382639]; bis(2-chloroethyl) sulfide [PMID 25102026]; bisphenol A [PMID 16474171, 21786754, 25181051, 29275510, 30816183, 30903817 and 4 more]; butanal [PMID 26079696].
KIF11 is affected by cadmium atom [PMID 21120746]; calcitriol [PMID 21592394]; cisplatin [PMID 21858171, 23300844, 27392435]; cobalt dichloride [PMID 19376846]; copper(II) sulfate [PMID 19549813]; coumarin [PMID 35688186]; coumestrol [PMID 19167446]; cyclosporin A [PMID 20106945, 21632981, 25562108]; cyproterone acetate [PMID 28751236]; deoxynivalenol [PMID 31863870]; diallyl trisulfide [PMID 34995734]; dicrotophos [PMID 28302478]; dioxygen [PMID 26516004]; doxorubicin [PMID 29803840, 30031762]; folic acid [PMID 24657277]; fulvestrant [PMID 31601247]; genistein [PMID 16474171]; geraniol [PMID 27683099]; ivermectin [PMID 32959892]; lead(0) [PMID 28903495]; leflunomide [PMID 28988120]; lucanthone [PMID 21148553]; methotrexate [PMID 24657277]; methylparaben [PMID 31745603]; niclosamide [PMID 28284560].
KIF11 is affected by nobiletin [PMID 23321314]; palbociclib [PMID 22869556]; paracetamol [PMID 22230336, 26690555]; perfluorononanoic acid [PMID 32588087]; perfluorooctanoic acid [PMID 36326898]; piroxicam [PMID 21858171]; polychlorobiphenyl [PMID 16474171]; propanal [PMID 26079696]; quercetin [PMID 21632981]; ribonucleotide; rotenone [PMID 33512557]; sodium arsenite [PMID 29301061, 30528433]; sunitinib [PMID 31533062]; testosterone [PMID 21592394]; thapsigargin [PMID 22378314]; titanium dioxide [PMID 24023007]; triclosan [PMID 30510588]; troglitazone [PMID 19140230]; tunicamycin [PMID 22378314]; valproic acid [PMID 28001369, 34779009].
KIF11 is in a complex with AR; ESR1; G3BP1.